HNRNPDL (heterogeneous nuclear ribonucleoprotein D-like)
Signalling relations curated in SPIKE. Organism: Homo sapiens.

- Interacts with: VCL (IP) [PMID 16189514]; ATIC (Y2H) [PMID 17145710, 17353931]; TRAF6 (Y2H) [PMID 17145710, 17353931]; H2AX (IP) [PMID 20000738]